EC 4.1.1.54: dihydroxyfumarate decarboxylase (BRENDA)
Reaction: Dihydroxyfumarate = 2-hydroxy-3-oxopropanoate + CO2
Class: Lyases > Carbon-carbon lyases > Carboxy-lyases
Synonyms: Decarboxylase, dihydroxyfumarate, DHF decarboxylase
KEGG pathways: Glyoxylate and dicarboxylate metabolism

Fukunaga, K. Studies on the metabolism of dihydroxyfumarate, hydroxypyruvate and their related compounds (1960), J. Biochem., 47, 741-754.
Organisms: Rattus norvegicus
Substrates and products: Dihydrofumarate -> Tartronate semialdehyde + CO2
Metals and ions: Co2+ (divalent metal ion required); Mg2+ (divalent metal ion required); Mn2+ (divalent metal ion required, Mn2+ is most effective. Maximal activity at 1.3 mM)
Source tissue: liver
pH optimum: 5
pH range: 4.4-7 (pH 4.4: about 65% of maximal activity, pH 7.0: about 50% of maximal activity)